A mathematical model (Homo sapiens)

Compartments: compartment_1 (size 1)

Species
- TF: initial 5e-12; UniProt P13726 F3
- TF_VII: initial 0; UniProt P08709 F7; UniProt P13726 F3
- VII: initial 1e-08; UniProt P08709 F7
- TF_VIIa: initial 0; UniProt P13726 F3; UniProt P08709 F7
- VIIa: initial 1e-10; UniProt P08709 F7
- Xa: initial 0; UniProt P00742 F10
- IIa: initial 0; UniProt P00734 F2
- TF_VIIa_X: initial 0; UniProt P00742 F10; UniProt P08709 F7; UniProt P13726 F3
- X: initial 1.6e-07; UniProt P00742 F10
- TF_VIIa_Xa: initial 0; UniProt P00742 F10; UniProt P08709 F7; UniProt P13726 F3
- IX: initial 9e-08; UniProt P00740 F9
- TF_VIIa_IX: initial 0; UniProt P00740 F9; UniProt P13726 F3; UniProt P08709 F7
- IXa: initial 0; UniProt P00740 F9
- II: initial 1.4e-06; UniProt P00734 F2
- VIII: initial 7e-10; UniProt P00451 F8
- VIIIa: initial 0; UniProt P00451 F8
- IXa_VIIIa: initial 0; UniProt P00451 F8; UniProt P00740 F9
- IXa_VIIIa_X: initial 0; UniProt P00740 F9; UniProt P00742 F10; UniProt P00451 F8
- VIIIa1_L: initial 0; UniProt P00451 F8
- VIIIa2: initial 0; UniProt P00451 F8
- V: initial 2e-08; UniProt P12259 F5
- Va: initial 0; UniProt P12259 F5
- Xa_Va: initial 0; UniProt P00742 F10; UniProt P12259 F5
- Xa_Va_II: initial 0; UniProt P12259 F5; UniProt P00742 F10; UniProt P00734 F2
- mIIa: initial 0; UniProt P00734 F2
- TFPI: initial 2.5e-09; UniProt P10646 TFPI
- Xa_TFPI: initial 0; UniProt P00742 F10; UniProt P10646 TFPI
- TF_VIIa_Xa_TFPI: initial 0; UniProt P13726 F3; UniProt P00742 F10; UniProt P08709 F7; UniProt P10646 TFPI
- ATIII: initial 3.4e-06; UniProt P01008 SERPINC1
- Xa_ATIII: initial 0; UniProt P01008 SERPINC1; UniProt P00742 F10
- mIIa_ATIII: initial 0; UniProt P00734 F2; UniProt P01008 SERPINC1
- IXa_ATIII: initial 0; UniProt P00740 F9; UniProt P01008 SERPINC1
- IIa_ATIII: initial 0; UniProt P00734 F2; UniProt P01008 SERPINC1
- TF_VIIa_ATIII: initial 0; UniProt P08709 F7; UniProt P01008 SERPINC1; UniProt P13726 F3

Reactions
1. R01: TF + VII <=> TF_VII
   rate = compartment_1 * (k2 * TF * VII - k1 * TF_VII)
2. R02: TF + VIIa <=> TF_VIIa
   rate = compartment_1 * (k4 * TF * VIIa - k3 * TF_VIIa)
3. R03: TF_VIIa + VII => TF_VIIa + VIIa
   rate = compartment_1 * k05 * TF_VIIa * VII
4. R04: Xa + VII => Xa + VIIa
   rate = compartment_1 * k06 * Xa * VII
5. R05: IIa + VII => IIa + VIIa
   rate = compartment_1 * k07 * IIa * VII
6. R06: TF_VIIa + X <=> TF_VIIa_X
   rate = compartment_1 * (k9 * TF_VIIa * X - k8 * TF_VIIa_X)
7. R07: TF_VIIa + Xa <=> TF_VIIa_Xa
   rate = compartment_1 * (k12 * TF_VIIa * Xa - k11 * TF_VIIa_Xa)
8. R08: TF_VIIa + IX <=> TF_VIIa_IX
   rate = compartment_1 * (k14 * TF_VIIa * IX - k13 * TF_VIIa_IX)
9. R09: Xa + II => Xa + IIa
   rate = compartment_1 * k16_0 * Xa * II
10. R10: IIa + VIII => IIa + VIIIa
   rate = compartment_1 * k17_0 * IIa * VIII
11. R11: IXa + VIIIa <=> IXa_VIIIa
   rate = compartment_1 * (k19 * IXa * VIIIa - k18 * IXa_VIIIa)
12. R12: IXa_VIIIa + X <=> IXa_VIIIa_X
   rate = compartment_1 * (k21 * IXa_VIIIa * X - k20 * IXa_VIIIa_X)
13. R13: VIIIa <=> VIIIa1_L + VIIIa2
   rate = compartment_1 * (k24 * VIIIa - k23 * VIIIa1_L * VIIIa2)
14. R14: IXa_VIIIa_X => VIIIa1_L + VIIIa2 + X + IXa
   rate = compartment_1 * k25 * IXa_VIIIa_X
15. R15: IXa_VIIIa => VIIIa1_L + VIIIa2 + IXa
   rate = compartment_1 * k25 * IXa_VIIIa
16. R16: IIa + V => IIa + Va
   rate = compartment_1 * k26_0 * IIa * V
17. R17: Xa + Va <=> Xa_Va
   rate = compartment_1 * (k28 * Xa * Va - k27 * Xa_Va)
18. R18: Xa_Va + II <=> Xa_Va_II
   rate = compartment_1 * (k30 * Xa_Va * II - k29 * Xa_Va_II)
19. R19: mIIa + Xa_Va => IIa + Xa_Va
   rate = compartment_1 * k32_0 * mIIa * Xa_Va
20. R20: Xa + TFPI <=> Xa_TFPI
   rate = compartment_1 * (k34 * Xa * TFPI - k33 * Xa_TFPI)
21. R21: TF_VIIa_Xa + TFPI <=> TF_VIIa_Xa_TFPI
   rate = compartment_1 * (k36 * TF_VIIa_Xa * TFPI - k35 * TF_VIIa_Xa_TFPI)
22. R22: TF_VIIa + Xa_TFPI => TF_VIIa_Xa_TFPI
   rate = compartment_1 * k37 * TF_VIIa * Xa_TFPI
23. R23: Xa + ATIII => Xa_ATIII
   rate = compartment_1 * k38 * Xa * ATIII
24. R24: mIIa + ATIII => mIIa_ATIII
   rate = compartment_1 * k39 * mIIa * ATIII
25. R25: IXa + ATIII => IXa_ATIII
   rate = compartment_1 * k40 * IXa * ATIII
26. R26: IIa + ATIII => IIa_ATIII
   rate = compartment_1 * k41 * IIa * ATIII
27. R27: TF_VIIa + ATIII => TF_VIIa_ATIII
   rate = compartment_1 * k42 * TF_VIIa * ATIII
28. R06b: TF_VIIa_X => TF_VIIa_Xa
   rate = compartment_1 * k10_0 * TF_VIIa_X
29. R08b: TF_VIIa_IX => TF_VIIa + IXa
   rate = compartment_1 * k15_0 * TF_VIIa_IX
30. R12b: IXa_VIIIa_X => IXa_VIIIa + Xa
   rate = compartment_1 * k22_0 * IXa_VIIIa_X
31. R18b: Xa_Va_II => Xa_Va + mIIa
   rate = compartment_1 * k31_0 * Xa_Va_II
32. R28: IXa + X => IXa + Xa
   rate = compartment_1 * k43_0 * IXa * X
33. R29: mIIa + V => mIIa + Va
   rate = compartment_1 * k44_0 * mIIa * V

Rules and equations
- k07 = f_pH * k7
- k10_0 = f_pH * k10
- k05 = f_pH * k5
- k31_0 = f_pH * k31
- k15_0 = f_pH * k15
- k22_0 = f_pH * k22
- k16_0 = f_pH * k16
- k17_0 = f_pH * k17
- k06 = f_pH * k6
- k44_0 = f_pH * k44
- k43_0 = f_pH * k43
- k32_0 = f_pH * k32
- k26_0 = f_pH * k26
- TAT = IIa_ATIII + 0 * mIIa_ATIII
- IIa_plus_1_2mIIa = IIa + 1.2 * mIIa
- minutes = time / 60

Parameters
k1 (k01) = 0.0031; k2 (k02) = 3.2e+06; k3 (k03) = 0.0031; k4 (k04) = 2.3e+07; k5 (k05) = 440000; k6 (k06) = 1.3e+07; k7 (k07) = 23000; k8 (k08) = 1.05; k9 (k09) = 2.5e+07; k10 = 6; k11 = 19; k12 = 2.2e+07
k13 = 2.4; k14 = 1e+07; k15 = 1.8; k16 = 7500; k17 = 2e+07; k18 = 0.005; k19 = 1e+07; k20 = 0.001; k21 = 1e+08; k22 = 8.2; k23 = 22000; k24 = 0.006
k25 = 0.001; k26 = 2e+07; k27 = 0.2; k28 = 4e+08; k29 = 103; k30 = 1e+08; k31 = 63.5; k32 = 2.3e+08; k33 = 0.00036; k34 = 900000; k35 = 0.00011; k36 = 3.2e+08
k37 = 5e+07; k38 = 4200; k39 = 7100; k40 = 490; k41 = 7100; k42 = 230; k43 = 5700; k44 = 3e+06; f_pH (f(pH)) = 1

This is Mitrophanov2015 - Simulating extended Hockin Blood Coagulation Model under varied pH (BioModels BIOMD0000000951).

Organism: Homo sapiens
Publication: PMID 25839182
Annotated as: GO:0007596

Mathematical model of the blood coagulation cascade with new kinetic rates to simulate acidosis. Extended Hockin2002 model. Reused Mitrophanov2011 model with new parameters k: 5, 6, 7, 10, 15, 16, 17, 22, 26, 31, 32, 43 and 44.